Curated chemical-gene interactions, Comparative Toxicogenomics Database (part 6 of 9)
Organism: Homo sapiens

- CHAC1 promotes the reaction [[Xylitol results in increased glutathione metabolic process] which results in decreased abundance of the compound], in Skin, Cell Line, Tumor (PMID 32275922)
- [chlorite affects glutathione metabolic process] which results in decreased abundance of the compound, in Erythrocytes (PMID 27478981)
- Chlormethiazole inhibits the reaction [[triptolide affects glutathione metabolic process] which results in decreased abundance of the compound], in Hepatocytes, Cell Line, Transformed (PMID 34758665)
- [chloroacetonitrile affects glutathione metabolic process] which affects the abundance of the compound, in HaCaT Cells (PMID 35842135)
- Chlorogenic Acid inhibits the reaction [[[Arachidonic Acid co-treated with Iron] results in increased glutathione metabolic process] which results in decreased abundance of the compound], in Hep G2 Cells (PMID 30626086)
- Chloroquine inhibits the reaction [[Particulate Matter affects glutathione metabolic process] which results in decreased abundance of the compound], in Neurons, Cell Line, Tumor (PMID 36700298)
- [Chlorpyrifos affects glutathione metabolic process] which results in decreased abundance of the compound, in Lymphocytes, Cell Line, Tumor (PMID 26257840)
- [Chlorpyrifos results in increased glutathione metabolic process] which results in increased abundance of the compound, in Neural Stem Cells, Cell Line, Tumor (PMID 36058312)
- [chrysene results in increased glutathione metabolic process] which results in decreased abundance of the compound, in Alveolar Epithelial Cells, Cell Line (PMID 29526570)
- [Ciprofloxacin affects glutathione metabolic process] which results in decreased abundance of the compound, in Skin, Cell Line, Tumor (PMID 32437906)
- [Cisplatin affects glutathione metabolic process] which results in decreased abundance of the compound, in Kidney, HEK293 Cells (PMID 22271272)
- [Cisplatin affects glutathione metabolic process] which results in decreased abundance of the compound, in Kidney Tubules, Proximal, Epithelial Cells, Cell Line, Transformed (PMID 34785303)
- [Cisplatin affects glutathione metabolic process] which results in decreased abundance of the compound, in Brain, Cell Line, Tumor (PMID 35395232)
- [Cisplatin affects glutathione metabolic process] which results in decreased abundance of the compound, in A549 Cells (PMID 36460226)
- [Cisplatin affects glutathione metabolic process] which results in decreased abundance of the compound, in HT29 Cells (PMID 36460226)
- [Cisplatin affects glutathione metabolic process] which results in decreased abundance of the compound, in Chondrocytes, Cell Line, Transformed (PMID 37497868)
- [Cisplatin affects glutathione metabolic process] which results in decreased abundance of the compound, in Colon, Cell Line, Tumor (PMID 39053794)
- Cisplatin promotes the reaction [[CP-673,451 results in increased glutathione metabolic process] which results in decreased abundance of the compound], in A549 Cells (PMID 29857117)
- [Cisplatin results in increased glutathione metabolic process] which results in decreased abundance of the compound, in A549 Cells (PMID 29857117)
- [Clavulanic Acid affects glutathione metabolic process] which results in decreased abundance of the compound, in Hepatocytes, Cells, Cultured (PMID 34767876)
- [Coal Ash affects glutathione metabolic process] which results in increased abundance of the compound, in Bronchi, Epithelial Cells, Cell Line, Transformed (PMID 21626191)
- [cobaltous chloride affects glutathione metabolic process] which results in decreased abundance of the compound, in Skin, Keratinocytes, Cell Line (PMID 21779360)
- [cobaltous chloride affects glutathione metabolic process] which results in decreased abundance of the compound, in Hep G2 Cells (PMID 23326189)
- [cobaltous chloride results in decreased abundance of Oxygen] inhibits the reaction [[erastin affects glutathione metabolic process] which results in decreased abundance of the compound], in HeLa Cells (PMID 38727079)
- [cobaltous chloride results in decreased abundance of Oxygen] inhibits the reaction [[erastin affects glutathione metabolic process] which results in decreased abundance of the compound], in Cervix Uteri, Cell Line, Tumor (PMID 38727079)
- [cobalt oxide affects glutathione metabolic process] which results in decreased abundance of the compound, in Hep G2 Cells (PMID 23326189)
- Colchicine inhibits the reaction [[[Pyruvaldehyde co-treated with ALB protein] affects glutathione metabolic process] which results in decreased abundance of the compound], in Myocytes, Cardiac, Cell Line, Transformed (PMID 38372178)
- [[Copper co-treated with [arsenic trichloride results in increased abundance of Arsenic]] affects glutathione metabolic process] which results in decreased abundance of the compound, in Liver, Cell Line, Tumor (PMID 35809665)
- cordycepin inhibits the reaction [[erastin affects glutathione metabolic process] which results in decreased abundance of the compound], in Kidney Tubules, Proximal, Cell Line, Transformed (PMID 38014886)
- CP-673,451 promotes the reaction [[Cisplatin results in increased glutathione metabolic process] which results in decreased abundance of the compound], in A549 Cells (PMID 29857117)
- [CP-673,451 results in increased glutathione metabolic process] which results in decreased abundance of the compound, in A549 Cells (PMID 29857117)
- [crocin affects glutathione metabolic process] which results in decreased abundance of the compound, in Thyroid Gland, Cell Line, Tumor (PMID 32886819)
- [cupric chloride results in increased glutathione metabolic process] which results in decreased abundance of the compound, in Erythrocytes (PMID 32745495)
- [Curcumin affects glutathione metabolic process] which results in increased abundance of the compound, in Caco-2 Cells (PMID 22830632)
- Curcumin inhibits the reaction [[Firemaster BP-6 affects glutathione metabolic process] which results in decreased abundance of the compound], in Liver, Cell Line, Transformed (PMID 39934342)
- [cyanidin-3-O-beta-glucopyranoside affects glutathione metabolic process] which results in increased abundance of the compound, in Caco-2 Cells (PMID 27793764)
- cyanidin-3-O-beta-glucopyranoside inhibits the reaction [[Palmitic Acid results in increased glutathione metabolic process] which results in decreased abundance of the compound], in Human Umbilical Vein Endothelial Cells (PMID 26422990)
- [cyanidin-3-O-beta-glucopyranoside results in increased glutathione metabolic process] which results in increased abundance of the compound, in Human Umbilical Vein Endothelial Cells (PMID 26422990)
- [cyanoginosin LR affects glutathione metabolic process] which results in decreased abundance of the compound, in Hep G2 Cells (PMID 32061150)
- [cyanoginosin LR affects glutathione metabolic process] which results in decreased abundance of the compound, in Liver, Cell Line, Tumor (PMID 32061150)
- CYP1B1 protein promotes the reaction [[1-nitropyrene affects glutathione metabolic process] which results in decreased abundance of the compound], in Trophoblasts, Cell Line, Transformed (PMID 37993079)
- CYP1B1 protein promotes the reaction [[1-nitropyrene affects glutathione metabolic process] which results in decreased abundance of the compound], in Placenta, Cell Line, Tumor (PMID 37993079)
- [cypermethrin results in increased glutathione metabolic process] which results in decreased abundance of the compound, in Blood (PMID 28584332)
- DDIT3 protein inhibits the reaction [ginsenoside Re inhibits the reaction [[Glucose affects glutathione metabolic process] which results in decreased abundance of the compound]], in Trophoblasts, Cell Line, Transformed (PMID 39798073)
- [decabromobiphenyl ether affects glutathione metabolic process] which results in decreased abundance of the compound, in Hep G2 Cells (PMID 34571075)
- [Deferoxamine affects glutathione metabolic process] which results in decreased abundance of the compound, in HCT116 Cells (PMID 26945724)
- [[Deferoxamine co-treated with 7,8-Dihydro-7,8-dihydroxybenzo(a)pyrene 9,10-oxide] affects glutathione metabolic process] which results in decreased abundance of the compound, in Neurons, Cell Line, Tumor (PMID 36450496)
- Deferoxamine inhibits the reaction [[7,8-Dihydro-7,8-dihydroxybenzo(a)pyrene 9,10-oxide affects glutathione metabolic process] which results in decreased abundance of the compound], in Neurons, Cell Line, Tumor (PMID 36450496)
- Deferoxamine inhibits the reaction [[Firemaster BP-6 affects glutathione metabolic process] which results in decreased abundance of the compound], in Liver, Cell Line, Transformed (PMID 39934342)
- Deferoxamine inhibits the reaction [[sinpeinine A affects glutathione metabolic process] which results in decreased abundance of the compound], in HCT116 Cells (PMID 39551424)
- Deferoxamine inhibits the reaction [[sinpeinine A affects glutathione metabolic process] which results in decreased abundance of the compound], in HT29 Cells (PMID 39551424)
- Deferoxamine promotes the reaction [[phenethyl isothiocyanate affects glutathione metabolic process] which results in decreased abundance of the compound], in HCT116 Cells (PMID 26945724)
- [dendrophenol results in increased glutathione metabolic process] which results in decreased abundance of the compound, in Skin, Epithelial Cells, Cell Line, Tumor (PMID 32229109)
- [Deoxyglucose affects glutathione metabolic process] which results in decreased abundance of the compound, in HL-60 Cells (PMID 24307199)
- Deoxyglucose inhibits the reaction [ginsenoside Re inhibits the reaction [[Glucose affects glutathione metabolic process] which results in decreased abundance of the compound]], in Trophoblasts, Cell Line, Transformed (PMID 39798073)
- [deoxynivalenol analog results in increased glutathione metabolic process] which results in increased abundance of the compound, in Hep G2 Cells (PMID 30244016)
- [deoxynivalenol results in increased glutathione metabolic process] which results in increased abundance of the compound, in Hep G2 Cells (PMID 30244016)
- diallyl trisulfide inhibits the reaction [[Glucose results in increased glutathione metabolic process] which results in decreased abundance of the compound], in Human Umbilical Vein Endothelial Cells (PMID 31115753)
- [dibromoacetonitrile affects glutathione metabolic process] which results in increased abundance of the compound, in HaCaT Cells (PMID 35842135)
- [Dibutyl Phthalate affects glutathione metabolic process] which results in decreased abundance of the compound, in Hep G2 Cells (PMID 33508418)
- [dichloroacetonitrile affects glutathione metabolic process] which affects the abundance of the compound, in HaCaT Cells (PMID 35842135)
- [Diclofenac affects glutathione metabolic process] which results in decreased abundance of the compound, in Hepatocytes, Cell Line, Tumor (PMID 26921665)
- [[Diclofenac results in increased susceptibility to Hydrogen Peroxide] which affects glutathione metabolic process] which results in decreased abundance of the compound, in HL-60 Cells (PMID 28754375)
- [dieckol affects glutathione metabolic process] which results in decreased abundance of the compound, in Pancreas, Cell Line, Tumor (PMID 33051972)
- [Diethylhexyl Phthalate affects glutathione metabolic process] which results in decreased abundance of the compound, in HEK293 Cells (PMID 35521929)
- [diethyl maleate affects glutathione metabolic process] which results in increased abundance of the compound, in Hep G2 Cells, Intracellular Space (PMID 34021431)
- [diethyl maleate results in increased glutathione metabolic process] which results in decreased abundance of the compound, in Hep G2 Cells (PMID 30261343)
- [Dimethylformamide affects glutathione metabolic process] which results in decreased abundance of the compound, in Liver, Cell Line (PMID 31875996)
- Dimethyl Fumarate inhibits the reaction [[1,3-dichloro-2-propanol results in increased glutathione metabolic process] which results in decreased abundance of the compound], in Hep G2 Cells (PMID 35870111)
- diphenyleneiodonium inhibits the reaction [[Nitrofurantoin affects glutathione metabolic process] which results in increased abundance of the compound], in Hep G2 Cells, Intracellular Space (PMID 34021431)
- diphenyleneiodonium inhibits the reaction [[Patulin affects glutathione metabolic process] which results in decreased abundance of the compound], in HEK293 Cells, Intracellular Space (PMID 33577942)
- [discretamine affects glutathione metabolic process] which results in decreased abundance of the compound, in Colon, Cell Line, Tumor (PMID 32590070)
- [discretamine affects glutathione metabolic process] which results in decreased abundance of the compound, in HT29 Cells (PMID 32590070)
- Ditiocarb inhibits the reaction [YY1 protein inhibits the reaction [jujuboside A inhibits the reaction [[[Glucose co-treated with Fatty Acids, Nonesterified] affects glutathione metabolic process] which results in decreased abundance of the compound]]], in Hep G2 Cells (PMID 39059604)
- dorsomorphin inhibits the reaction [[Patulin affects glutathione metabolic process] which results in decreased abundance of the compound], in Kidney Tubules, Proximal, Cell Line, Transformed (PMID 35772596)
- dorsomorphin inhibits the reaction [[Patulin affects glutathione metabolic process] which results in decreased abundance of the compound], in HEK293 Cells (PMID 35772596)
- [Doxorubicin affects glutathione metabolic process] which results in decreased abundance of the compound, in Thyroid Gland, Cell Line, Tumor (PMID 33331091)
- [Doxorubicin results in increased glutathione metabolic process] which results in decreased abundance of the compound, in Lung, Epithelial Cells, Cell Line, Tumor (PMID 26607004)
- [Doxorubicin results in increased glutathione metabolic process] which results in decreased abundance of the compound, in Hep G2 Cells (PMID 26607004)
- [doxorubicin-transferrin conjugate results in increased glutathione metabolic process] which results in decreased abundance of the compound, in Lung, Epithelial Cells, Cell Line, Tumor (PMID 26607004)
- [doxorubicin-transferrin conjugate results in increased glutathione metabolic process] which results in decreased abundance of the compound, in Hep G2 Cells (PMID 26607004)
- [Dronabinol affects glutathione metabolic process] which results in increased abundance of the compound, in Trophoblasts, Cells, Cultured (PMID 26070387)
- [Eicosapentaenoic Acid affects glutathione metabolic process] which results in decreased abundance of the compound, in HT29 Cells (PMID 22830632)
- [Eicosapentaenoic Acid affects glutathione metabolic process] which results in decreased abundance of the compound, in Brain, Cell Line, Tumor (PMID 35395232)
- [[Eicosapentaenoic Acid analog co-treated with Docosahexaenoic Acids analog] results in increased glutathione metabolic process] which results in increased abundance of the compound, in Hep G2 Cells (PMID 25659769)
- Eicosapentaenoic Acid promotes the reaction [[Cisplatin affects glutathione metabolic process] which results in decreased abundance of the compound], in Brain, Cell Line, Tumor (PMID 35395232)
- Emodin inhibits the reaction [[Cisplatin affects glutathione metabolic process] which results in decreased abundance of the compound], in Kidney, HEK293 Cells (PMID 22271272)
- [Environmental Pollutants affects glutathione metabolic process] which results in decreased abundance of the compound, in Semen (PMID 27592743)
- EPO protein inhibits the reaction [[Etoposide affects glutathione metabolic process] which results in decreased abundance of the compound], in Kidney (PMID 29069929)
- EPO protein inhibits the reaction [[Etoposide affects glutathione metabolic process] which results in decreased abundance of the compound], in Liver (PMID 29069929)
- EPO protein inhibits the reaction [[Methotrexate affects glutathione metabolic process] which results in decreased abundance of the compound], in Kidney (PMID 29069929)
- EPO protein inhibits the reaction [[Methotrexate affects glutathione metabolic process] which results in decreased abundance of the compound], in Liver (PMID 29069929)
- [Equol affects glutathione metabolic process] which results in increased abundance of the compound, in Periodontal Ligament, Stem Cells, Cells, Cultured (PMID 39743035)
- Equol inhibits the reaction [[Hydrogen Peroxide affects glutathione metabolic process] which results in decreased abundance of the compound], in Periodontal Ligament, Stem Cells, Cells, Cultured (PMID 39743035)
- [erastin affects glutathione metabolic process] which results in decreased abundance of the compound, in Kidney Tubules, Proximal, Epithelial Cells, Cell Line, Transformed (PMID 34785303)
- [erastin affects glutathione metabolic process] which results in decreased abundance of the compound, in Lens, Crystalline, Epithelial Cells, Cell Line, Intracellular Space (PMID 37648051)
- [erastin affects glutathione metabolic process] which results in decreased abundance of the compound, in Kidney Tubules, Proximal, Cells, Cultured (PMID 38670420)
- [erastin affects glutathione metabolic process] which results in decreased abundance of the compound, in Kidney Tubules, Proximal, Cell Line, Transformed (PMID 30804470, 38014886)
- [erastin affects glutathione metabolic process] which results in decreased abundance of the compound, in HeLa Cells (PMID 38727079)
- [erastin affects glutathione metabolic process] which results in decreased abundance of the compound, in Cervix Uteri, Cell Line, Tumor (PMID 38727079)
- [eriocitrin affects glutathione metabolic process] which results in decreased abundance of the compound, in MCF-7 Cells (PMID 34724282)
- [eriodictyol affects glutathione metabolic process] which results in decreased abundance of the compound, in Ovary, Cell Line, Tumor (PMID 37020356)
- [Ethacrynic Acid affects glutathione metabolic process] which results in decreased abundance of the compound, in HCT116 Cells (PMID 26945724)
- [Ethanol affects glutathione metabolic process] which results in decreased abundance of the compound, in Hepatocytes, Cells, Cultured (PMID 21525764)
- [Ethanol affects glutathione metabolic process] which results in decreased abundance of the compound, in Hepatocytes, Cell Line, Transformed (PMID 34474091)
- [Ethanol affects glutathione metabolic process] which results in decreased abundance of the compound, in Hep G2 Cells (PMID 34346143)
- [Ethanol results in decreased glutathione metabolic process] which results in decreased abundance of the compound, in Hepatocytes, Cell Line (PMID 25645596)
- [Ethanol results in increased glutathione metabolic process] which results in decreased abundance of the compound, in Hep G2 Cells (PMID 35595033)
- [Ethanol results in increased glutathione metabolic process] which results in decreased abundance of the compound, in Hepatocytes, Cell Line (PMID 35595033)
- [Etomidate affects glutathione metabolic process] which affects the abundance of the compound, in Leukocytes (PMID 32679257)
- [Fatty Acids, Nonesterified affects glutathione metabolic process] which results in decreased abundance of the compound, in Hepatocytes, Cell Line (PMID 24735863)
- [Fatty Acids, Nonesterified affects glutathione metabolic process] which results in decreased abundance of the compound, in Hep G2 Cells (PMID 24735863)
- [Felbamate results in increased glutathione metabolic process] which results in decreased abundance of the compound, in Liver (PMID 35786679)
- [Fenbendazole affects glutathione metabolic process] which results in increased abundance of the compound, in HeLa Cells, Intracellular Space (PMID 35569513)
- [Fenbendazole analog affects glutathione metabolic process] which affects the abundance of the compound, in HeLa Cells, Intracellular Space (PMID 35569513)
- Fenofibrate inhibits the reaction [[Fatty Acids, Nonesterified affects glutathione metabolic process] which results in decreased abundance of the compound], in Hepatocytes, Cell Line (PMID 24735863)
- Fenofibrate inhibits the reaction [[Fatty Acids, Nonesterified affects glutathione metabolic process] which results in decreased abundance of the compound], in Hep G2 Cells (PMID 24735863)
- [Fenretinide affects glutathione metabolic process] which results in decreased abundance of the compound, in Retina, Cell Line, Tumor (PMID 25246272)
- [Fenretinide affects glutathione metabolic process] which results in decreased abundance of the compound, in Prostate, Cell Line, Tumor (PMID 25246272)
- [Fenton's reagent results in increased glutathione metabolic process] which results in decreased abundance of the compound, in Neural Stem Cells, Cell Line, Tumor (PMID 31125207)
- [ferrostatin-1 affects glutathione metabolic process] which results in increased abundance of the compound, in Kidney Tubules, Proximal, Cell Line, Tumor (PMID 38896176)
- ferrostatin-1 affects the reaction [KDM4A protein affects the reaction [[cobaltous chloride results in decreased abundance of Oxygen] inhibits the reaction [[erastin affects glutathione metabolic process] which results in decreased abundance of the compound]]], in HeLa Cells (PMID 38727079)
- ferrostatin-1 affects the reaction [KDM4A protein affects the reaction [[cobaltous chloride results in decreased abundance of Oxygen] inhibits the reaction [[erastin affects glutathione metabolic process] which results in decreased abundance of the compound]]], in Cervix Uteri, Cell Line, Tumor (PMID 38727079)
- [[ferrostatin-1 co-treated with 7,8-Dihydro-7,8-dihydroxybenzo(a)pyrene 9,10-oxide] affects glutathione metabolic process] which results in decreased abundance of the compound, in Neurons, Cell Line, Tumor (PMID 36450496)
- ferrostatin-1 inhibits the reaction [[1,3-dichloro-2-propanol results in increased glutathione metabolic process] which results in decreased abundance of the compound], in Hep G2 Cells (PMID 35870111)
- ferrostatin-1 inhibits the reaction [[1-nitropyrene affects glutathione metabolic process] which results in decreased abundance of the compound], in Trophoblasts, Cell Line, Transformed (PMID 37993079)
- ferrostatin-1 inhibits the reaction [[1-nitropyrene affects glutathione metabolic process] which results in decreased abundance of the compound], in Placenta, Cell Line, Tumor (PMID 37993079)
- ferrostatin-1 inhibits the reaction [[7,8-Dihydro-7,8-dihydroxybenzo(a)pyrene 9,10-oxide affects glutathione metabolic process] which results in decreased abundance of the compound], in Neurons, Cell Line, Tumor (PMID 36450496)
- ferrostatin-1 inhibits the reaction [[[Antimony Potassium Tartrate results in increased abundance of Antimony] which affects glutathione metabolic process] which results in decreased abundance of the compound], in PC12 Cells (PMID 39954839)
- ferrostatin-1 inhibits the reaction [[arsenic disulfide affects glutathione metabolic process] which results in decreased abundance of the compound], in Lung, Cell Line, Tumor (PMID 36321791)
- ferrostatin-1 inhibits the reaction [[erastin affects glutathione metabolic process] which results in decreased abundance of the compound], in Lens, Crystalline, Epithelial Cells, Cell Line, Intracellular Space (PMID 37648051)
- ferrostatin-1 inhibits the reaction [[erastin affects glutathione metabolic process] which results in decreased abundance of the compound], in HeLa Cells (PMID 38727079)
- ferrostatin-1 inhibits the reaction [[erastin affects glutathione metabolic process] which results in decreased abundance of the compound], in Cervix Uteri, Cell Line, Tumor (PMID 38727079)
- ferrostatin-1 inhibits the reaction [[Firemaster BP-6 affects glutathione metabolic process] which results in decreased abundance of the compound], in Liver, Cell Line, Transformed (PMID 39934342)
- ferrostatin-1 inhibits the reaction [[lipopolysaccharide, E coli O55-B5 affects glutathione metabolic process] which results in decreased abundance of the compound], in Bronchi, Cell Line, Transformed (PMID 38454815)
- ferrostatin-1 inhibits the reaction [[ochratoxin A affects glutathione metabolic process] which results in decreased abundance of the compound], in Kidney Tubules, Proximal, Cell Line, Tumor (PMID 38896176)
- ferrostatin-1 inhibits the reaction [[sinpeinine A affects glutathione metabolic process] which results in decreased abundance of the compound], in HCT116 Cells (PMID 39551424)
- ferrostatin-1 inhibits the reaction [[sinpeinine A affects glutathione metabolic process] which results in decreased abundance of the compound], in HT29 Cells (PMID 39551424)
- ferrostatin-1 inhibits the reaction [[sodium arsenite affects glutathione metabolic process] which results in decreased abundance of the compound], in Fetus, Hepatocytes, Cell Line (PMID 32593899)
- ferrostatin-1 inhibits the reaction [[[sodium arsenite results in increased abundance of Arsenic] which affects glutathione metabolic process] which results in decreased abundance of the compound], in Kidney, Cell Line, Transformed (PMID 37879473)
- ferrostatin-1 promotes the reaction [[cobaltous chloride results in decreased abundance of Oxygen] inhibits the reaction [[erastin affects glutathione metabolic process] which results in decreased abundance of the compound]], in HeLa Cells (PMID 38727079)
- ferrostatin-1 promotes the reaction [[cobaltous chloride results in decreased abundance of Oxygen] inhibits the reaction [[erastin affects glutathione metabolic process] which results in decreased abundance of the compound]], in Cervix Uteri, Cell Line, Tumor (PMID 38727079)
- [ferrous sulfate affects glutathione metabolic process] which results in decreased abundance of the compound, in Neural Stem Cells, Cell Line, Tumor, Mitochondria (PMID 27424009)
- [ferrous sulfate affects glutathione metabolic process] which results in increased abundance of the compound, in Neural Stem Cells, Cell Line, Tumor (PMID 27424009)
- [Firemaster BP-6 affects glutathione metabolic process] which results in decreased abundance of the compound, in Liver, Cell Line, Transformed (PMID 39934342)
- [fluoranthene results in increased glutathione metabolic process] which results in decreased abundance of the compound, in Alveolar Epithelial Cells, Cell Line (PMID 29526570)
- [Flutamide affects glutathione metabolic process] which results in decreased abundance of the compound, in Hepatocytes, Cell Line, Tumor (PMID 26921665)
- [Folic Acid deficiency affects glutathione metabolic process] which results in decreased abundance of the compound, in Hep G2 Cells (PMID 28639913)
- [Formaldehyde affects glutathione metabolic process] which results in decreased abundance of the compound, in A549 Cells (PMID 31823256)
- FPS-ZM1 inhibits the reaction [[[Pyruvaldehyde co-treated with ALB protein] affects glutathione metabolic process] which results in decreased abundance of the compound], in Myocytes, Cardiac, Cell Line, Transformed (PMID 38372178)
- [furan affects glutathione metabolic process] which affects the abundance of the compound, in Hepatocytes, Cells, Cultured (PMID 32544017)
- Furans analog inhibits the reaction [[Glucose affects glutathione metabolic process] which results in decreased abundance of the compound], in Erythrocytes (PMID 28911973)
- gap 27 peptide inhibits the reaction [[Cisplatin affects glutathione metabolic process] which results in decreased abundance of the compound], in Kidney Tubules, Proximal, Epithelial Cells, Cell Line, Transformed (PMID 34785303)
- gap 27 peptide inhibits the reaction [[erastin affects glutathione metabolic process] which results in decreased abundance of the compound], in Kidney Tubules, Proximal, Epithelial Cells, Cell Line, Transformed (PMID 34785303)

Compound: Glutathione (MeSH D005978)
